SLAMF7
Organism: Homo sapiens
Protein name: SLAM family member 7

Ligands in cell-cell communication lists:
- SLAMF7 (SLAM family member 7): listed by ConnectomeDB2025, NicheNet v2, connectomeDB2020; plasma membrane; secreted ligand; PMID 31358854, 15368295